A lipid-related gene of Rattus norvegicus (LIPID MAPS Proteome Database).

EC Number: 2.4.1.206
Catalytic Activity: UDP-N-acetyl-D-glucosamine + beta-D- galactosyl-(1->4)-beta-D-glucosyl-(1<->1)-ceramide = UDP + N- acetyl-beta-D-glucosaminyl-(1->3)-beta-D-galactosyl-(1->4)-beta-D- glucosyl-(1<->1)-ceramide.
Function: Beta-1,3-N-acetylglucosaminyltransferase that plays a key role in the synthesis of lacto- or neolacto-series carbohydrate chains on glycolipids, notably by participating in biosynthesis of HNK-1 and Lewis X carbohydrate structures. Has strong activity toward lactosylceramide (LacCer) and neolactotetraosylceramide (nLc(4)Cer; paragloboside), resulting in the synthesis of Lc(3)Cer and neolactopentaosylceramide (nLc(5)Cer), respectively. Plays a central role in regulating neolacto-series glycolipid synthesis during embryonic development (By similarity)
Pathway: Protein modification; protein glycosylation.
Similarity: Belongs to the glycosyltransferase 31 family
Subcellular Location: Golgi apparatus membrane ; Single-pass type II membrane protein .
KEGG pathways: Glycosphingolipid biosynthesis - lacto and neolacto series; Glycosphingolipid biosynthesis, lacto-series, LacCer => Lc4Cer; Glycosphingolipid biosynthesis, neolacto-series, LacCer => nLc4Cer; Metabolic pathways
Reactome pathways: Metabolism of proteins; O-linked glycosylation; O-linked glycosylation of mucins; Post-translational protein modification
GO function: beta-galactosyl-N-acetylglucosaminylgalactosylglucosyl-ceramide beta-1,3-acetylglucosaminyltransferase activity (IEA); galactosyltransferase activity (IEA); lactosylceramide 1,3-N-acetyl-beta-D-glucosaminyltransferase activity (IEA); lipopolysaccharide N-acetylglucosaminyltransferase activity (IEA)
GO process: central nervous system development (IEA); protein glycosylation (IEA)
GO component: Golgi apparatus (IEA); integral component of membrane (IEA)
Domains: Glycosyl transferase, family 31

Name of this entry: B3gnt5, UDP-GlcNAc:betaGal beta-1,3-N-acetylglucosaminyltransferase 5 (Rattus norvegicus).